Organism: Mus musculus

Receptors in cell-cell communication lists:
- Ptgdr2 (Prostaglandin D2 receptor 2): listed by Baccin 2020, Cain 2020, NicheNet v1, OmniPath ligrecextra, Skelly 2018; stimulation; other ligand; curators' verdict: not expressed; PMID 11208866
- Cav1 (Caveolin-1): listed by Cain 2020, LIANA mouse consensus, OmniPath ligrecextra, Skelly 2018; PMID 11432874, 24089527, 16189514, 19960513
- Alox5 (Polyunsaturated fatty acid 5-lipoxygenase): listed by Cain 2020, LIANA mouse consensus, OmniPath ligrecextra; PMID 32196115
- Egfr (Epidermal growth factor receptor): listed by NicheNet v1; predicted
- Erbb2 (Receptor tyrosine-protein kinase erbB-2): listed by NicheNet v1; predicted
- Gpr44: listed by LIANA mouse consensus
- Mtnr1b (Melatonin receptor type 1B): listed by NicheNet v1; predicted
- Ptger1 (Prostaglandin E2 receptor EP1 subtype): listed by CellTalkDB; PMID 11238561
- Ptger2 (Prostaglandin E2 receptor EP2 subtype): listed by CellTalkDB; PMID 22522619
- Ptger3 (Prostaglandin E2 receptor EP3 subtype): listed by CellTalkDB; PMID 22915243, 15925391, 21311040
- Ptger4 (Prostaglandin E2 receptor EP4 subtype): listed by CellTalkDB; PMID 21311040

Ligand: Ptgs2
Protein name: Prostaglandin G/H synthase 2